A drug

Properties
* Formula: C14H11Cl2NO4
* Exact mass: 327.0065
* Mol weight: 328.14

Efficacy
* Amebicide, Antiprotozoal

This drug is Diloxanide furoate (USP).
KEGG drug D02480

Classification
* Anatomical Therapeutic Chemical (ATC) classification > P ANTIPARASITIC PRODUCTS, INSECTICIDES AND REPELLENTS > P01 ANTIPROTOZOALS > P01A AGENTS AGAINST AMOEBIASIS AND OTHER PROTOZOAL DISEASES > P01AC Dichloroacetamide derivatives > P01AC01 Diloxanide
* Antimicrobials > Antiparasitics > Agents against Amebiasis and other antiprotozoals > Dichloroacetamide derivatives

Comment
* Dichloroacetamide derivative
* Same as: C07637
* ATC code: P01AC01
* Chemical structure group: DG01010

Cross-references
* CAS: 3736-81-0
* PubChem: 17396659
* LigandBox: D02480
* NIKKAJI: J13.314K
